TAF1B: innate immunity interactions
Curated in InnateDB. Organism: Homo sapiens.

- APP interacts with TAF1B (physical association). protein array, PMID 21832049
- Phosphorylation of TAF1B by SRPK1 (phosphorylation reaction; SRPK1 as enzyme, TAF1B as enzyme target). protein kinase assay, PMID 23602568